Organism: Chromobacterium violaceum (strain ATCC 12472 / DSM 30191 / JCM 1249 / CCUG 213 / NBRC 12614 / NCIMB 9131 / NCTC 9757 / MK)

Sub-pathway: 5-amino-1-(5-phospho-D-ribosyl)imidazole from N(2)-formyl-N(1)-(5-phospho-D-ribosyl)glycinamide
Step 2 of 2: Phosphoribosylformylglycinamidine cyclo-ligase, gene purM (CV_3615), UniProt Q7NS12, EC 6.3.3.1
  2-formamido-N(1)-(5-O-phospho-beta-D-ribosyl)acetamidine + ATP = 5-amino-1-(5-phospho-beta-D-ribosyl)imidazole + ADP + phosphate + H(+) [RHEA:23032]
  Location: Cytoplasm
  Evidence for the pathway: by sequence model

Sub-pathway: 5-amino-1-(5-phospho-D-ribosyl)imidazole-4-carboxamide from 5-amino-1-(5-phospho-D-ribosyl)imidazole-4-carboxylate
Step 1 of 2: Phosphoribosylaminoimidazole-succinocarboxamide synthase, gene purC (CV_0165), UniProt Q7P1P8, EC 6.3.2.6
  5-amino-1-(5-phospho-D-ribosyl)imidazole-4-carboxylate + L-aspartate + ATP = (2S)-2-[5-amino-1-(5-phospho-beta-D-ribosyl)imidazole-4-carboxamido]succinate + ADP + phosphate + 2 H(+) [RHEA:22628]
  Evidence for the pathway: by sequence model

Sub-pathway: 5-formamido-1-(5-phospho-D-ribosyl)imidazole-4-carboxamide from 5-amino-1-(5-phospho-D-ribosyl)imidazole-4-carboxamide (10-formyl THF route)
Step 1 of 1: Bifunctional purine biosynthesis protein PurH, gene purH (CV_0546), UniProt Q7P0M1, EC 2.1.2.3, 3.5.4.10
  (6R)-10-formyltetrahydrofolate + 5-amino-1-(5-phospho-beta-D-ribosyl)imidazole-4-carboxamide = 5-formamido-1-(5-phospho-D-ribosyl)imidazole-4-carboxamide + (6S)-5,6,7,8-tetrahydrofolate [RHEA:22192]
  IMP + H2O = 5-formamido-1-(5-phospho-D-ribosyl)imidazole-4-carboxamide [RHEA:18445]
  Evidence for the pathway: by sequence model

Sub-pathway: IMP from 5-formamido-1-(5-phospho-D-ribosyl)imidazole-4-carboxamide
Step 1 of 1: Bifunctional purine biosynthesis protein PurH, gene purH (CV_0546), UniProt Q7P0M1, EC 2.1.2.3, 3.5.4.10
  (6R)-10-formyltetrahydrofolate + 5-amino-1-(5-phospho-beta-D-ribosyl)imidazole-4-carboxamide = 5-formamido-1-(5-phospho-D-ribosyl)imidazole-4-carboxamide + (6S)-5,6,7,8-tetrahydrofolate [RHEA:22192]
  IMP + H2O = 5-formamido-1-(5-phospho-D-ribosyl)imidazole-4-carboxamide [RHEA:18445]
  Evidence for the pathway: by sequence model

Pathway: IMP biosynthesis via de novo pathway (purine metabolism) in Chromobacterium violaceum (strain ATCC 12472 / DSM 30191 / JCM 1249 / CCUG 213 / NBRC 12614 / NCIMB 9131 / NCTC 9757 / MK).
